6-(4-chlorophenyl)imidazo(2,1-b)(1,3)thiazole-5-carbaldehyde O-(3,4-dichlorobenzyl)oxime
Sus scrofa, Comparative Toxicogenomics Database, MeSH C475093

6-(4-chlorophenyl)imidazo(2,1-b)(1,3)thiazole-5-carbaldehyde O-(3,4-dichlorobenzyl)oxime results in increased expression of mRNA:
- CYP1A2 (PMID 24176340)
